Metabolism of cancer cells is regulated by signaling pathways related to oncogenes and tumor-suppressor genes
Cancer cell metabolism: implications for therapeutic targets. Miran Jang, et al. Exp Mol Med. 2013 Oct;45(10):e45. PMC3809361, F1

Metabolism of cancer cells is regulated by signaling pathways related to oncogenes and tumor-suppressor genes. PI3K activates AKT, which stimulates glucose uptake and flux by directly controlling glycolytic enzymes and by activating mTOR. mTOR indirectly causes metabolic changes by activating HIF. HIF activates PDK, which inactivates the mitochondrial pyruvate dehydrogenase complex and thereby inhibits the entry of pyruvate into the TCA cycle. p53 suppresses glycolysis by increasing the expression of TIGAR, supporting the expression of PTEN, and promoting oxidative phosphorylation via SCO2. Myc enhances the glycolytic pathway by increasing transcription of glycolytic enzymes and is also involved in glutamine metabolism.

Automatic matches of the figure's words to Homo sapiens gene names (unchecked): PTEN, TIGAR, MTOR, MYC, SCO2
